Caption: Biosynthetic pathway of mycolic acids in M. tuberculosis and site of action of anti-TB drugs. The C48–C54 meromycolate chain is biosynthesized by FAS-II through the processive addition of multiple malonate units onto C16–C26 precursors generated by FAS-I. The initial substrates of FAS-II are thus medium length keto-acyl-ACP resulting from the condensation by the M. tuberculosis FabH protein of the acyl-CoA products of FAS-I with malonyl-ACP. After reduction by the β-keto-acyl-ACP reductase MabA, dehydration by the (3R)-hydroxyacyl dehydratases HadAB and HadBC, and reduction by the enoyl-CoA reductase InhA, either the β-ketoacyl-ACP synthase KasA or KasB catalyzes the condensation of the resulting product with malonyl-ACP units, thereby initiating the next round of elongation. The products of FAS-II may undergo further elongation and functional modifications of the meromycolic acid chain, catalyzed in part by AdoMet-dependent methyltransferases, prior to the condensation of the activated α-branch with the meromycolic acid chain to yield the full-size MA (). INH and ethionamide (ETH) are inhibitors of InhA; thiolactomycin (THL) is an inhibitor of KasA. ISO and TAC inhibit the dehydration step.
Paper: A Common Mechanism of Inhibition of the Mycobacterium tuberculosis Mycolic Acid Biosynthetic Pathway by Isoxyl and Thiacetazone. Anna E. Grzegorzewicz, et al. J Biol Chem. 2012 Nov 9;287(46):38434-38441. PMC3493888, F2
Pathway figure: Biosynthetic pathway of mycolic acids in M
